Gja3 (MGI:MGI:95714)
GO-CAM causal activity model. Organism: Mus musculus.

Other statements:
- Gja3 (located in gap junction) [direct assay: PMID 11786642]
- Gja3 (located in plasma membrane (part of primary lens fiber)) [direct assay: PMID 9620080]